sulfoquinovose isomerase
Rhea reaction RHEA:70707

Enzyme classification: EC 5.3.1.31, sulfoquinovose isomerase
Equation: 6-sulfo-beta-D-quinovose = 6-sulfo-D-rhamnose
Participants:
- 6-sulfo-beta-D-quinovose [6-sulfo-β-D-quinovose(1−)]: CHEBI:142957; formula C6H11O8S, charge -1; SMILES O=S(=O)([O-])C[C@H]1O[C@@H](O)[C@H](O)[C@@H](O)[C@@H]1O
- 6-sulfo-D-rhamnose [6-sulfo-D-rhamnose(1−)]: CHEBI:190019; formula C6H11O8S, charge -1; SMILES O=S(=O)([O-])C[C@H]1OC(O)[C@@H](O)[C@@H](O)[C@@H]1O
Reaction SMILES (left to right): O=S(=O)([O-])C[C@H]1O[C@@H](O)[C@H](O)[C@@H](O)[C@@H]1O>>O=S(=O)([O-])C[C@H]1OC(O)[C@@H](O)[C@@H](O)[C@@H]1O
Status: approved, chemically balanced.

Enzymes curated in Swiss-Prot (2 proteins, 2 organisms):
- Escherichia coli (strain K12): yihS, Sulfoquinovose isomerase (P32140; experimental; PMID:33791429)
- Salmonella typhimurium (strain LT2 / SGSC1412 / ATCC 700720): yihS, Sulfoquinovose isomerase (Q8ZKT7; experimental; PMID:33791429)

Literature: PMID:33791429
